IGF2BP1: pathway-derived functional interactions
Reactome functional interaction network. Organism: Homo sapiens.

- IGF2BP1 is acted on by [expression control] EP300, TCF12.